single bond
Mus musculus, Comparative Toxicogenomics Database, MeSH C115612

Single bond results in increased expression of protein:
- Vegfa (PMID 16182358)
